An Interferon Response Gene Signature Is Associated with the Therapeutic Response of Hepatitis C Patients
An Interferon Response Gene Signature Is Associated with the Therapeutic Response of Hepatitis C Patients. Lawrence M. Pfeffer, et al. PLoS One. 2014;9(8):e104202. PMC4128657, Figure 5

The gene network was generated using Ingenuity Pathway Analysis software. Genes upregulated in nonresponders (shown in and ) were highlighted.

Possible Homo sapiens genes, matched automatically to the figure's text: RIPK1, GYPB, IRF3, IRF9, ATF2, JUN, ISG15
